Inorganic Ion Transport and Metabolism in Escherichia coli O139:H28 str. E24377A
Subsystem of iEcE24377_1341, a genome-scale metabolic model of Escherichia coli O139:H28 str. E24377A. It holds 116 reactions and 75 genes.

- Silver [cytosol] + H+ [extracellular space] → Silver [extracellular space] + H+ [cytosol]. Silver transport out via proton antiport, encoded by cusC and cusF and cusB and cusA. MetaNetX MNXR95620.
- 2 Aerobactin + FADH2 → 2 Aerobactin minus Fe3 + FAD + 2 Fe2+ + 2 H+ in the cytosol. Aerobactin reductase, no gene assigned. MetaNetX MNXR95924.
- Aerobactin minus Fe3 [cytosol] + H+ [periplasm] → Aerobactin minus Fe3 [periplasm] + H+ [cytosol]. Aerobactin secretion (to periplasm), no gene assigned. MetaNetX MNXR95931.
- Fe2+ [cytosol] + H+ [periplasm] → Fe2+ [periplasm] + H+ [cytosol]. Iron (Fe+2) transport out via proton antiport (periplasm), encoded by fieF. Rhea 29441, 29439; MetaNetX MNXR99506.
- 4 Fe2+ + 4 H+ + O2 → 4 Iron (Fe3+) + 2 H2O in the periplasm. Ferroxidase (EC 1.16.3.1), encoded by cueO. Rhea 11437, 11149; KEGG R00078; MetaNetX MNXR99561.
- ATP [cytosol] + Iron (Fe3+) [periplasm] + H2O [cytosol] → ADP [cytosol] + Iron (Fe3+) [cytosol] + H+ [cytosol] + Phosphate [cytosol]. Iron (III) transport via ABC system (periplasm to cytoplasm) (EC 3.6.3.30), no gene assigned. Rhea 12335, 12332; MetaNetX MNXR99525.
- ATP [cytosol] + Fe2+ [periplasm] + H2O [cytosol] → ADP [cytosol] + Fe2+ [cytosol] + H+ [cytosol] + Phosphate [cytosol]. Iron (II) transport via ABC system (periplasm), encoded by feoB. MetaNetX MNXR99504.
- Fe2+ [periplasm] + H+ [periplasm] → Fe2+ [cytosol] + H+ [cytosol]. Iron (II) transport in via proton symport (periplasm), encoded by mntH. Rhea 29579, 29582; MetaNetX MNXR99501.
- Fe2+ [periplasm] → Fe2+ [cytosol]. Iron (+2) transport in via permease (no H+), encoded by zupT. Rhea 28488, 28487; MetaNetX MNXR99505.
- 2 Aerobactin + Reduced FMN → 2 Aerobactin minus Fe3 + 2 Fe2+ + FMN + 2 H+ in the cytosol. Aerobactin reductase, no gene assigned. MetaNetX MNXR95925.
- 2 Aerobactin + Reduced riboflavin → 2 Aerobactin minus Fe3 + 2 Fe2+ + 2 H+ + Riboflavin in the cytosol. Aerobactin reductase, no gene assigned. MetaNetX MNXR95926.
- Aerobactin minus Fe3 + Iron (Fe3+) → Aerobactin in the extracellular space. Aerobactin Fe-loading reaction (spontaneous), spontaneous (no gene). MetaNetX MNXR95928.
- Calcium [cytosol] + H+ [periplasm] → Calcium [periplasm] + H+ [cytosol]. Calcium (Ca+2) transport out via proton antiport (periplasm), encoded by EcE24377A_1366. MetaNetX MNXR96437.
- Calcium [cytosol] + Sodium [periplasm] ⇌ Calcium [periplasm] + Sodium [cytosol]. Calcium / sodium antiporter (1:1), encoded by EcE24377A_3684. Rhea 29258, 29256; MetaNetX MNXR96460.
- 2 Chloride [periplasm] + H+ [cytosol] → 2 Chloride [cytosol] + H+ [periplasm]. Chloride transport out via proton antiport (2:1) (periplasm), encoded by clcA or EcE24377A_1800. Rhea 29569, 29567; MetaNetX MNXR96796.
- 2 Coprogen + FADH2 → 2 Coprogen unloaded (no Fe(III)) + FAD + 2 Fe2+ + 2 H+ in the cytosol. Coprogen(Fe(III)) reductase, no gene assigned. MetaNetX MNXR96868.
- Coprogen unloaded (no Fe(III)) [cytosol] + H+ [periplasm] → Coprogen unloaded (no Fe(III)) [periplasm] + H+ [cytosol]. Coprogen unloaded secretion, no gene assigned. MetaNetX MNXR96872.
- Coprogen unloaded (no Fe(III)) [periplasm] + H+ [periplasm] → Coprogen unloaded (no Fe(III)) [extracellular space] + H+ [cytosol]. Coprogen unloaded secretion (extracellular), no gene assigned. MetaNetX MNXR96871.
- Coprogen unloaded (no Fe(III)) + Iron (Fe3+) → Coprogen in the extracellular space. Coprogen Fe-loading reaction (spontaneaous), spontaneous (no gene). MetaNetX MNXR96874.
- 2 Coprogen + Reduced FMN → 2 Coprogen unloaded (no Fe(III)) + 2 Fe2+ + FMN + 2 H+ in the cytosol. Coprogen(Fe(III)) reductase, no gene assigned. MetaNetX MNXR96869.
- 2 Coprogen + Reduced riboflavin → 2 Coprogen unloaded (no Fe(III)) + 2 Fe2+ + 2 H+ + Riboflavin in the cytosol. Coprogen(Fe(III)) reductase, no gene assigned. MetaNetX MNXR96870.
- ATP [cytosol] + Cu+ [cytosol] + H2O [cytosol] → ADP [cytosol] + Cu+ [periplasm] + H+ [cytosol] + Phosphate [cytosol]. Copper (Cu +1) ABC transporter (periplasm) (EC 3.6.3.54), encoded by copA. Rhea 25795, 25794; MetaNetX MNXR96949.
- 4 Cu+ + 4 H+ + O2 → 4 Copper + 2 H2O in the periplasm. Cuprous Oxidase (Cu+1) (EC 1.16.3), encoded by cueO. Rhea 30086, 30085; MetaNetX MNXR96948.
- Copper [periplasm] → Copper [cytosol]. Copper transport in via permease (no H+), encoded by zupT. Rhea 28705, 28706; MetaNetX MNXR96951.
- ATP [cytosol] + Copper [cytosol] + H2O [cytosol] → ADP [cytosol] + Copper [periplasm] + H+ [cytosol] + Phosphate [cytosol]. Copper (Cu+2) ABC transporter (periplasm) (EC 3.6.3.4), encoded by cadA. Rhea 10376, 10377; MetaNetX MNXR96950.
- Hydrogen cyanide + Thiosulfate → H+ + Sulfite + Thiocyanate in the periplasm. Cyanide sulfurtransferase (periplasmic) (EC 2.8.1.1), encoded by pspE. Rhea 16883, 16884; KEGG R01931; MetaNetX MNXR138187.
- ATP [cytosol] + Ferrichrome [periplasm] + H2O [cytosol] → ADP [cytosol] + Ferrichrome [cytosol] + H+ [cytosol] + Phosphate [cytosol]. Ferrichrome transport via ABC system (periplasm) (EC 3.6.3.34), encoded by fhuB and fhuC and fhuD. MetaNetX MNXR99535.
- FADH2 + 2 Ferrichrome → FAD + 2 Fe2+ + 2 Ferrichrome minus Fe(III) + 2 H+ in the cytosol. Ferrichrome reductase, no gene assigned. MetaNetX MNXR99530.
- Ferrichrome minus Fe(III) [cytosol] + H+ [periplasm] → Ferrichrome minus Fe(III) [periplasm] + H+ [cytosol]. Ferrichrome (minus Fe) secretion (to periplasm), no gene assigned. MetaNetX MNXR99534.
- Ferrichrome minus Fe(III) [periplasm] + H+ [periplasm] → Ferrichrome minus Fe(III) [extracellular space] + H+ [cytosol]. Ferrichrome (minus Fe) secretion (to extracellular), no gene assigned. MetaNetX MNXR99533.
- Iron (Fe3+) + Ferrichrome minus Fe(III) → Ferrichrome in the extracellular space. Ferrichrome Fe(III)-loading reaction (spontaneous), spontaneous (no gene). MetaNetX MNXR99536.
- 2 Ferrichrome + Reduced FMN → 2 Fe2+ + 2 Ferrichrome minus Fe(III) + FMN + 2 H+ in the cytosol. Ferrichrome reductase, no gene assigned. MetaNetX MNXR99531.
- 2 Ferrichrome + Reduced riboflavin → 2 Fe2+ + 2 Ferrichrome minus Fe(III) + 2 H+ + Riboflavin in the cytosol. Ferrichrome reductase, no gene assigned. MetaNetX MNXR99532.
- ATP [cytosol] + Fe-enterobactin [periplasm] + H2O [cytosol] → ADP [cytosol] + Fe-enterobactin [cytosol] + H+ [cytosol] + Phosphate [cytosol]. Fe-enterobactin transport via ABC system (periplasm) (EC 3.6.3.34), encoded by fepB and fepC and fepD and fepG. MetaNetX MNXR99546.
- FADH2 + 2 Fe-enterobactin → 2 Enterochelin + FAD + 2 Fe2+ + 2 H+ in the cytosol. Fe-enterobactin reduction (Fe(III)-unloading), no gene assigned. MetaNetX MNXR99543.
- Enterochelin + 3 H2O → 3 2,3-dihydroxybenzoylserine + 3 H+ in the cytosol. Enterochelin Esterase (EC 3.1.1), encoded by fes. Rhea 28021, 28019; MetaNetX MNXR97934.
- Enterochelin + H2O → 2-3-dihydroxybenzoylserine trimer in the cytosol. Enterobactin hydrolase, encoded by fes. MetaNetX MNXR97938.
- 2 Fe-enterobactin + Reduced FMN → 2 Enterochelin + 2 Fe2+ + FMN + 2 H+ in the cytosol. Fe-enterobactin reduction (Fe(III)-unloading), no gene assigned. MetaNetX MNXR99544.
- Fe-enterobactin + 3 H2O → 3 2,3-dihydroxybenzoylserine + Iron (Fe3+) + 3 H+ in the cytosol. Enterochelin Esterase (Fe containing), encoded by fes. Rhea 30114, 30111; MetaNetX MNXR97935.
- 2 Fe-enterobactin + Reduced riboflavin → 2 Enterochelin + 2 Fe2+ + 2 H+ + Riboflavin in the cytosol. Fe-enterobactin reduction (Fe(III)-unloading), no gene assigned. MetaNetX MNXR99545.
- Enterochelin [periplasm] + H+ [periplasm] → Enterochelin [extracellular space] + H+ [cytosol]. Enterochelin transport (secretion periplasm), encoded by tolC. MetaNetX MNXR99548.
- Enterochelin + Iron (Fe3+) → Fe-enterobactin in the extracellular space. Enterobactin Fe(III) binding (spontaneous), spontaneous (no gene). MetaNetX MNXR99547.
- ATP [cytosol] + Generic ferrioxamine-Fe-III [periplasm] + H2O [cytosol] → ADP [cytosol] + Generic ferrioxamine-Fe-III [cytosol] + H+ [cytosol] + Phosphate [cytosol]. Ferroxamine transport via ABC system (periplasm), encoded by fhuB and fhuC and fhuD. MetaNetX MNXR143100.
- FADH2 + 2 Generic ferrioxamine-Fe-III → FAD + 2 Fe2+ + 2 Ferroxamine minus Fe(3) + 2 H+ in the cytosol. Ferroxamine reductase, encoded by fhuF. MetaNetX MNXR143097.
- Ferroxamine minus Fe(3) [cytosol] + H+ [periplasm] → Ferroxamine minus Fe(3) [periplasm] + H+ [cytosol]. Ferroxamine (minus Fe3) secretion (to periplasm), no gene assigned. MetaNetX MNXR99555.
- Ferroxamine minus Fe(3) [periplasm] + H+ [periplasm] → Ferroxamine minus Fe(3) [extracellular space] + H+ [cytosol]. Ferroxamine (minus Fe3) secretion (to extracellular), no gene assigned. MetaNetX MNXR99554.
- Iron (Fe3+) + Ferroxamine minus Fe(3) → Generic ferrioxamine-Fe-III in the extracellular space. Ferroxamine Fe3-loading reaction (spontaneous), spontaneous (no gene). MetaNetX MNXR143101.
- 2 Generic ferrioxamine-Fe-III + Reduced FMN → 2 Fe2+ + 2 Ferroxamine minus Fe(3) + FMN + 2 H+ in the cytosol. Ferroxamine reductase, encoded by fhuF. MetaNetX MNXR143098.
- 2 Generic ferrioxamine-Fe-III + Reduced riboflavin → 2 Fe2+ + 2 Ferroxamine minus Fe(3) + 2 H+ + Riboflavin in the cytosol. Ferroxamine reductase, encoded by fhuF. MetaNetX MNXR143099.
- Reduced FMN + Isethionic acid + O2 → FMN + Glycolaldehyde + H2O + H+ + Sulfite in the cytosol. FMNH2-dependent monooxygenase (EC 1.14.14.5), encoded by ssuD. Rhea 29718, 29715; MetaNetX MNXR99485.
- Reduced FMN + Methanesulfonate + O2 → Formaldehyde + FMN + H2O + H+ + Sulfite in the cytosol. FMNH2-dependent monooxygenase (methanesulfonate) (EC 1.14.14.34, 1.14.14.5), encoded by ssuD. Rhea 29307, 29309; KEGG R10206; MetaNetX MNXR99487.
- Ethanesulfonate + Reduced FMN + O2 → Acetaldehyde + FMN + H2O + H+ + Sulfite in the cytosol. FMNH2-dependent monooxygenase (ethanesulfonate), encoded by ssuD. Rhea 29730, 29727; MetaNetX MNXR99489.
- Butanesulfonate + Reduced FMN + O2 → Butanal + FMN + H2O + H+ + Sulfite in the cytosol. FMNH2-dependent monooxygenase (butanesulfonate) (EC 1.14.14.5), encoded by ssuD. MetaNetX MNXR99491.
- Reduced FMN + O2 + Sulfoacetate → FMN + Glyoxylate + H2O + H+ + Sulfite in the cytosol. FMNH2-dependent monooxygenase (sulfoacetate), encoded by ssuD. Rhea 29312, 29311; MetaNetX MNXR99495.
- ATP [cytosol] + Fe(III)dicitrate [periplasm] + H2O [cytosol] → ADP [cytosol] + 2 Citrate [cytosol] + Iron (Fe3+) [cytosol] + H+ [cytosol] + Phosphate [cytosol]. Iron transport from ferric-dicitrate via ABC system (periplasm), encoded by fecB and fecC and fecD and fecE. MetaNetX MNXR99508.
- ATP [cytosol] + Ferric 2,3-dihydroxybenzoylserine [periplasm] + H2O [cytosol] → ADP [cytosol] + Ferric 2,3-dihydroxybenzoylserine [cytosol] + H+ [cytosol] + Phosphate [cytosol]. Ferric 2,3-dihydroxybenzoylserine transport via ABC system (periplasm), encoded by fepB and fepC and fepD and fepG. MetaNetX MNXR99511.
- Ferric 2,3-dihydroxybenzoylserine → 2,3-dihydroxybenzoylserine + Iron (Fe3+) in the cytosol. Release of Fe(III) from ferric 2,3-dihydroxybenzoylserine, no gene assigned. MetaNetX MNXR99510.
- ATP [cytosol] + Fe(III)hydroxamate [periplasm] + H2O [cytosol] → ADP [cytosol] + Fe(III)hydroxamate [cytosol] + H+ [cytosol] + Phosphate [cytosol]. Ferric-dicitrate transport via ABC system (periplasm), encoded by fhuB and fhuC and fhuD. MetaNetX MNXR99519.
- FADH2 + 2 Fe(III)hydroxamate → FAD + 2 Fe2+ + 2 Fe(III)hydoxamate, unloaded + 2 H+ in the cytosol. Fe(III)hydroxamate reductase, no gene assigned. MetaNetX MNXR99514.
- Fe(III)hydoxamate, unloaded [cytosol] + H+ [periplasm] → Fe(III)hydoxamate, unloaded [periplasm] + H+ [cytosol]. Fe(III)hydroxamate unloaded secretion, no gene assigned. MetaNetX MNXR99517.
- Fe(III)hydoxamate, unloaded [periplasm] + H+ [periplasm] → Fe(III)hydoxamate, unloaded [extracellular space] + H+ [cytosol]. Fe(III)hydroxamate unloaded secretion (extracellular), no gene assigned. MetaNetX MNXR99518.
- Iron (Fe3+) + Fe(III)hydoxamate, unloaded → Fe(III)hydroxamate in the extracellular space. Fe(III) hydroxamate Fe-loading reaction (spontaneaous), spontaneous (no gene). MetaNetX MNXR99520.
- 2 Fe(III)hydroxamate + Reduced FMN → 2 Fe2+ + 2 Fe(III)hydoxamate, unloaded + FMN + 2 H+ in the cytosol. Fe(III)hydroxamate reductase, no gene assigned. MetaNetX MNXR99515.
- 2 Fe(III)hydroxamate + Reduced riboflavin → 2 Fe2+ + 2 Fe(III)hydoxamate, unloaded + 2 H+ + Riboflavin in the cytosol. Fe(III)hydroxamate reductase, no gene assigned. MetaNetX MNXR99516.
- ATP [cytosol] + H2O [cytosol] + Mercury charged 2 [cytosol] → ADP [cytosol] + H+ [cytosol] + Mercury charged 2 [periplasm] + Phosphate [cytosol]. Mercury (Hg+2) ABC transporter (periplasm), encoded by cadA. MetaNetX MNXR100623.
- H+ [periplasm] + Mercury charged 2 [cytosol] → H+ [cytosol] + Mercury charged 2 [periplasm]. Mercury (Hg+2) transport out via proton antiport (periplasm), encoded by fieF. MetaNetX MNXR100624.
- Hydrogen sulfide + 2 O2 → 2 H+ + Sulfate in the cytosol. Hydrogen sulfide oxidation, no gene assigned. MetaNetX MNXR100493.
- 2 H+ [cytosol] + Magnesium [periplasm] ⇌ 2 H+ [periplasm] + Magnesium [cytosol]. Magnesium (Mg+2) transport in/out via proton antiport (periplasm), no gene assigned. MetaNetX MNXR101508.
- ATP [cytosol] + H2O [cytosol] + Molybdate [periplasm] → ADP [cytosol] + H+ [cytosol] + Molybdate [cytosol] + Phosphate [cytosol]. Molybdate transport via ABC system (periplasm) (EC 3.6.3.29), encoded by (modA and modB and modC) or (cysA and cysT and cysW and sbp) or (cysA and cysP and cysT and cysW). Rhea 22020, 22023; MetaNetX MNXR101689.
- Magnesium [periplasm] → Magnesium [cytosol]. Magnesium (+2) transport in via diffusion, encoded by corA. Rhea 29827, 29828; MetaNetX MNXR101507.
- ATP [cytosol] + H2O [cytosol] + Magnesium [periplasm] → ADP [cytosol] + H+ [cytosol] + Magnesium [cytosol] + Phosphate [cytosol]. Magnesium (Mg+2) ABC transporter (ubtake, periplasm) (EC 3.6.3.2), encoded by mgtA. Rhea 10261, 10262; MetaNetX MNXR101505.
- Nitrous oxide [periplasm] ⇌ Nitrous oxide [cytosol]. Nitrious oxide transport (diffusion), spontaneous (no gene). MetaNetX MNXR101797.
- 3 H+ [periplasm] + 2 Sodium [cytosol] → 3 H+ [cytosol] + 2 Sodium [periplasm]. Sodium proton antiporter (H:NA is 1.5) (periplasm), encoded by nhaB. Rhea 29249, 29250; MetaNetX MNXR101914.
- 2 H+ [periplasm] + Sodium [cytosol] → 2 H+ [cytosol] + Sodium [periplasm]. Sodium proton antiporter (H:NA is 2) (periplasm), encoded by nhaA. Rhea 29252, 29251; MetaNetX MNXR101915.
- H+ [periplasm] + Sodium [cytosol] → H+ [cytosol] + Sodium [periplasm]. Sodium transport out via proton antiport (cytoplasm to periplasm), encoded by mdfA or EcE24377A_1366. Rhea 29422, 29420; MetaNetX MNXR101803.
- Nitric oxide [periplasm] ⇌ Nitric oxide [cytosol]. NO transport (diffusion), spontaneous (no gene). MetaNetX MNXR101998.
- Ammonium [periplasm] ⇌ Ammonium [cytosol]. Ammonia reversible transport (periplasm), encoded by amt (can also be spontaneous). Rhea 28749, 28748; MetaNetX MNXR101950.
- O2 [periplasm] ⇌ O2 [cytosol]. O2 transport via diffusion (periplasm), spontaneous (no gene). MetaNetX MNXR102090.
- H+ [periplasm] + Phosphate [periplasm] ⇌ H+ [cytosol] + Phosphate [cytosol]. Phosphate reversible transport via symport (periplasm), encoded by pitB. Rhea 29939, 29941; MetaNetX MNXR102872.
- ATP [cytosol] + H2O [cytosol] + Phosphate [periplasm] → ADP [cytosol] + H+ [cytosol] + 2 Phosphate [cytosol]. Phosphate transport via ABC system (uptake, periplasm) (EC 3.6.3.27), encoded by pstA and pstB and pstC and pstS. Rhea 24441, 24442; MetaNetX MNXR102870.
- H+ [periplasm] + Selenite [periplasm] → H+ [cytosol] + Selenite [cytosol]. Selenite transport via proton symport (periplasm), encoded by cysA and cysP and cysT and cysW. MetaNetX MNXR104445.
- 4 Reduced glutathione + 2 H+ + Selenite → Selenodiglutathione + Oxidized glutathione + 3 H2O in the cytosol. Selenate glutathione reductase, no gene assigned. Rhea 34906, 34903; KEGG R09367; MetaNetX MNXR104318.
- Selenodiglutathione + H+ + NADPH → Glutathiolselenolate + Reduced glutathione + NADP+ in the cytosol. Selenate glutathione reductase II, no gene assigned. MetaNetX MNXR104319.
- Glutathiolselenolate + NADPH → Reduced glutathione + NADP+ + Selenide in the cytosol. Selenate glutathione reductase III, no gene assigned. MetaNetX MNXR104320.
- Arsenate + 2 Reduced glutathione → Arsenite + Oxidized glutathione + H2O in the cytosol. Arsenate reductase (EC 1.20.4.1), encoded by arsC and grxB. MetaNetX MNXR96113.
- Sulfur dioxide [periplasm] ⇌ Sulfur dioxide [cytosol]. SO2 transport via diffusion (periplasm), spontaneous (no gene). MetaNetX MNXR104456.
- H+ [periplasm] + Sulfate [periplasm] → H+ [cytosol] + Sulfate [cytosol]. Sulfate transport in via proton symport (periplasm to cytoplasm), encoded by ychM. Rhea 28575, 28574; MetaNetX MNXR104466.
- 2 H+ [periplasm] + Selenate [periplasm] → 2 H+ [cytosol] + Selenate [cytosol]. Selenate transport via proton symport (periplasm), encoded by cysA and cysP and cysT and cysW. MetaNetX MNXR104328.
- ATP [cytosol] + H2O [cytosol] + Sulfate [periplasm] → ADP [cytosol] + H+ [cytosol] + Phosphate [cytosol] + Sulfate [cytosol]. Sulfate transport via ABC system (periplasm) (EC 3.6.3.25), encoded by (cysA and cysP and cysT and cysW) or (modA and modB and modC) or (cysA and cysT and cysW and sbp). Rhea 10192, 10193; MetaNetX MNXR104655.
- ATP [cytosol] + H2O [cytosol] + Thiosulfate [periplasm] → ADP [cytosol] + H+ [cytosol] + Phosphate [cytosol] + Thiosulfate [cytosol]. Thiosulfate transport via ABC system (periplasm) (EC 3.6.3.25), encoded by (cysA and cysP and cysT and cysW) or (cysA and cysT and cysW and sbp). Rhea 29872, 29873; MetaNetX MNXR104964.
- ATP [cytosol] + H2O [cytosol] + Tungstate [periplasm] → ADP [cytosol] + H+ [cytosol] + Phosphate [cytosol] + Tungstate [cytosol]. Tungstate transport via ABC system (periplasm) (EC 3.6.3.55), encoded by modA and modB and modC. Rhea 35030, 35028; MetaNetX MNXR104978.
- ATP [cytosol] + H2O [cytosol] + Salmochelin-S4-Fe-III [periplasm] → ADP [cytosol] + H+ [cytosol] + Phosphate [cytosol] + Salmochelin-S4-Fe-III [cytosol]. Salmochelin S4 Fe III transport via ABC system periplasm, encoded by fepB and fepC and fepD and fepG. MetaNetX MNXR104256.
- Iron (Fe3+) + Salmochelin-S4 → Salmochelin-S4-Fe-III in the extracellular space. Salmochelin S4 Fe III binding spontaneous, spontaneous (no gene). MetaNetX MNXR104257.
- Iron (Fe3+) + Salmochelin-S2 → Salmochelin-S2-Fe-III in the extracellular space. Salmochelin s2 Fe III sequestration, spontaneous (no gene). MetaNetX MNXR104248.
- ATP [cytosol] + H2O [cytosol] + Salmochelin-S2-Fe-III [periplasm] → ADP [cytosol] + H+ [cytosol] + Phosphate [cytosol] + Salmochelin-S2-Fe-III [cytosol]. Salmochelin s2 Fe III transport via ABC system periplasm, encoded by fepB and fepC and fepD and fepG. MetaNetX MNXR104247.
- ATP [cytosol] + Cadmium [cytosol] + H2O [cytosol] → ADP [cytosol] + Cadmium [periplasm] + H+ [cytosol] + Phosphate [cytosol]. Cadmium (Cd+2) ABC transporter (periplasm) (EC 3.6.3.46, 3.6.3.3), encoded by cadA. Rhea 12134, 12135; MetaNetX MNXR96495.
- Cadmium [periplasm] → Cadmium [cytosol]. Cadmium (+2) transport in via permease (no H+), encoded by zupT. Rhea 28709, 28708; MetaNetX MNXR96499.
- Cadmium [cytosol] + H+ [periplasm] → Cadmium [periplasm] + H+ [cytosol]. Cadmium (Cd+2) transport out via proton antiport (periplasm), encoded by fieF or zitB. Rhea 28740, 28741; MetaNetX MNXR96497.
- ATP [cytosol] + Co2+ [cytosol] + H2O [cytosol] → ADP [cytosol] + Co2+ [periplasm] + H+ [cytosol] + Phosphate [cytosol]. Cobalt (Co+2) ABC transporter (periplasm), encoded by cadA. Rhea 32782, 32779; MetaNetX MNXR96819.
- Co2+ [periplasm] → Co2+ [cytosol]. Cobalt transport in via permease (no H+), encoded by zupT or corA. Rhea 28579, 28580; MetaNetX MNXR96821.
- Co2+ [cytosol] + H+ [periplasm] → Co2+ [periplasm] + H+ [cytosol]. Cobalt (Co+2) transport out via proton antiport (periplasm), encoded by zitB or fieF. MetaNetX MNXR96820.
- ATP [cytosol] + H2O [cytosol] + Potassium [periplasm] → ADP [cytosol] + H+ [cytosol] + Potassium [cytosol] + Phosphate [cytosol]. Potassium ABC transporter (periplasm) (EC 3.6.3.10, 3.6.3.12), encoded by (kdpA and kdpB and kdpC) or (kdpA and kdpB and kdpC and kdpF). Rhea 16777, 16778; MetaNetX MNXR100657.
- H+ [periplasm] + Potassium [cytosol] → H+ [cytosol] + Potassium [periplasm]. Potassium transport out via proton antiport (periplasm), encoded by EcE24377A_1366 or mdfA or kefB or kefC. Rhea 29470, 29467; MetaNetX MNXR100939.
- H+ [periplasm] + Potassium [periplasm] → H+ [cytosol] + Potassium [cytosol]. Potassium transport in via proton symport (periplasm), encoded by (sapD and trkA and trkH) or kch or kup. Rhea 28490, 28493; MetaNetX MNXR100951.
- H+ [periplasm] + Manganese [cytosol] → H+ [cytosol] + Manganese [periplasm]. Manganese (Mn+2) transport out via proton antiport (periplasm), encoded by fieF or zitB. MetaNetX MNXR101669.
- Manganese [periplasm] → Manganese [cytosol]. Manganese transport in via permease (no H+), encoded by zupT. Rhea 28702, 28699; MetaNetX MNXR101670.
- ATP [cytosol] + H2O [cytosol] + Nickel [cytosol] → ADP [cytosol] + H+ [cytosol] + Nickel [periplasm] + Phosphate [cytosol]. Nickle (Ni+2) ABC transporter (periplasm) (EC 3.6.3.24), encoded by cadA. Rhea 15560, 15559; MetaNetX MNXR101955.
- Nickel [periplasm] → Nickel [cytosol]. Nickel (+2) transport in via permease (no H+), encoded by corA. Rhea 29833, 29831; MetaNetX MNXR101958.
- H+ [periplasm] + Nickel [cytosol] → H+ [cytosol] + Nickel [periplasm]. Nickle (Ni+2) transport out via proton antiport (periplasm), encoded by fieF or zitB. MetaNetX MNXR101956.
- ATP [cytosol] + H2O [cytosol] + Nickel [periplasm] → ADP [cytosol] + H+ [cytosol] + Nickel [cytosol] + Phosphate [cytosol]. Nickel transport via ABC system (uptake, periplasm) (EC 3.6.3.24), encoded by (nikA and nikB and nikC and nikD and nikE) or mgtA. Rhea 15557, 15558; MetaNetX MNXR101959.
- H+ [periplasm] + Nitrite [periplasm] ⇌ H+ [cytosol] + Nitrite [cytosol]. Nitrite transport in via proton symport, reversible (periplasm), encoded by nirC or narK. MetaNetX MNXR101984.
- Nitrite [cytosol] + Nitrate [periplasm] → Nitrite [periplasm] + Nitrate [cytosol]. Nitrate transport in via nitrite antiport (periplasm), encoded by narK. Rhea 28746, 28743; MetaNetX MNXR101995.
- ATP [cytosol] + H2O [cytosol] + Zinc [cytosol] → ADP [cytosol] + H+ [cytosol] + Phosphate [cytosol] + Zinc [periplasm]. Zinc (Zn+2) ABC transporter, efflux (periplasm) (EC 3.6.3.5), encoded by cadA. Rhea 20622, 20624; MetaNetX MNXR105277.
- Zinc [periplasm] → Zinc [cytosol]. Zinc transport in via permease (no H+), encoded by zupT. Rhea 29353, 29351; MetaNetX MNXR105280.
- H+ [periplasm] + Zinc [cytosol] → H+ [cytosol] + Zinc [periplasm]. Zinc (Zn+2) transport out via proton antiport (periplasm), encoded by fieF or zitB. Rhea 28842, 28840; MetaNetX MNXR105278.
- ATP [cytosol] + H2O [cytosol] + Zinc [periplasm] → ADP [cytosol] + H+ [cytosol] + Phosphate [cytosol] + Zinc [cytosol]. Zinc (Zn+2) transport via ABC system (periplasm) (EC 3.6.3.5), encoded by znuA and znuB and znuC. Rhea 29796, 29798; MetaNetX MNXR105281.